satratoxin biosynthetic gene cluster (FunBGCs FBGC00214)

Organism: Stachybotrys chartarum IBT 7711
Core enzymes: HR-PKS, TC (Tri5)

Genes, in cluster order
- TRI4 (S7711_07399; KEY64036.1): cytochrome P450 monooxygenase TRI4
- TRI3 (S7711_07400; KEY64037.1): acetyltransferase TRI3
- TRI10 (S7711_07401; KEY64038.1): transcription factor TRI10
- TRI6 (S7711_07402; KEY64039.1): transcription factor TRI6
- TRI17 (S7711_07403; KEY64040.1): polyketide synthase TRI17
- TRI18 (S7711_07404; KEY64041.1): acetyltransferase TRI18
- TRI11 (S7711_07405; KEY64042.1): cytochrome P450 monooxygenase TRI11
- TRI5 (S7711_07406; KEY64043.1): terpene synthase TRI5
- TRI14 (S7711_07407; KEY64044.1): hypothetical protein TRI14
- SAT17 (S7711_07408; KEY64045.1): 2OG-Fe(II)-dependent dioxygenase SAT17
- SAT18 (S7711_07409; KEY64046.1): methyltransferase SAT18
- SAT19 (S7711_11146; KEY64047.1): acetyltransferase SAT19
- SAT20 (S7711_07410; KEY64048.1): transcription factor SAT20
- SAT21 (S7711_07411; KEY64049.1): major facilitator superfamily transporter SAT21

References: PMID 25015739, doi:10.1186/1471-2164-15-590